Motretinide (USAN/INN)
KEGG drug D05082
Also called: Tasmaderm (TN)

Properties
* Formula: C23H31NO2
* Exact mass: 353.2355
* Mol weight: 353.50

Efficacy
* Keratolytic

Class
* Vitamin and mineral
* DG01604  Retinol derivative

Classification
* Anatomical Therapeutic Chemical (ATC) classification > D DERMATOLOGICALS > D10 ANTI-ACNE PREPARATIONS > D10A ANTI-ACNE PREPARATIONS FOR TOPICAL USE > D10AD Retinoids for topical use in acne > D10AD05 Motretinide
* Drug groups > Vitamin and mineral > DG01604  Retinol derivative

Comment
* Retinol derivative
* ATC code: D10AD05

Cross-references
* CAS: 56281-36-8
* PubChem: 47206809
* LigandBox: D05082
* NIKKAJI: J14.532G
